Text mining of the figure suggests these Homo sapiens genes: OSCP1, SGPL1, DEXI

Caption: Anther and pollen development gene regulation network for Arabidopsis and rice from anther cell specification to mature pollen formation Comparisons between species show similarities in the regulation of pollen development; unconnected regions and “?” indicate where regulatory network is still undefined. Colors correspond to equivalent orthologs.
Paper: Anther and pollen development: A conserved developmental pathway. José Fernández Gómez, et al. J Integr Plant Biol. 2015 Nov;57(11):876-891. PMC4794635, F2
Pathway figure: Anther and pollen development: A conserved developmental pathway
